Nitenpyram
KEGG compound C18511

Properties:
* Formula: C11H15ClN4O2
* Exact mass: 270.0884
* Mol weight: 270.71

Classification:
* Pesticides > Pesticides > Insecticides > Neonicotinoid insecticides

Cross-references:
* CAS: 150824-47-8
* PubChem: 124489185
* ChEBI: 39170
